# GNAI1-GNB1-GNG2-MTNR1A-RGS20 complex

Organism: Homo sapiens
Source: CORUM
Cell line: HEK293 cells
Purification: bioluminescence resonance energy transfer
Reference: PMID 20859254

The melatonin receptor 1 (MT1) activates Kir3 channels and activation kinetics are accelerated by RGS20 consolidating the functional interaction between RGS20 and MT1 (PMID: 20859254).

Subunits (5):
- RGS20 (regulator of G protein signaling 20): Regulator of G-protein signaling 20
- GNB1 (G protein subunit beta 1): Guanine nucleotide-binding protein G(I)/G(S)/G(T) subunit beta-1
- GNAI1 (G protein subunit alpha i1): Guanine nucleotide-binding protein G(i) subunit alpha-1
- GNG2 (G protein subunit gamma 2): Guanine nucleotide-binding protein G(I)/G(S)/G(O) subunit gamma-2
- MTNR1A (melatonin receptor 1A): Melatonin receptor type 1A

Synonyms: MT1-G(i)-RGS20 complex; MT1-G protein heterotrimer-RGS20
Functions: G protein-coupled receptor signaling pathway; regulation of potassium ion transmembrane transport
